Category: Protein kinase superfamily, TKL Ser/Thr protein kinase
Organism: Homo sapiens
Source: UniProt family, family

Members (34):
- ACVR1, ACVR1B, ACVR1C, ACVR2A, ACVR2B, ACVRL1, AMHR2, ANKK1, ARAF, BMPR1A, BMPR1B, BMPR2, BRAF, ILK, IRAK1, IRAK2, IRAK3, IRAK4, KSR1, KSR2, LIMK1, LIMK2, LRRK1, LRRK2, RAF1, RIPK1, RIPK2, RIPK3, RIPK4, TESK1, TESK2, TGFBR1, TGFBR2, TNNI3K